CYTH3 (cytohesin 3)
Signalling relations curated in SPIKE. Organism: Homo sapiens.

Interacts with: CALCOCO1 (IP) [PMID 16189514, 16713569]; CNKSR1 (IP) [PMID 16189514]